Enzyme: CTP synthase (glutamine hydrolysing)
EC 6.3.4.2
Class: Ligases > Forming carbon-nitrogen bonds > Other carbon-nitrogen ligases
Systematic name: UTP:L-glutamine amido-ligase (ADP-forming)
Also called: UTP---ammonia ligase; cytidine triphosphate synthetase; uridine triphosphate aminase; cytidine 5'-triphosphate synthetase; CTPS (gene name); pyrG (gene name); CTP synthase; UTP:ammonia ligase (ADP-forming)

Reaction
ATP + UTP + L-glutamine = ADP + phosphate + CTP + L-glutamate (overall reaction)
(1a) L-glutamine + H2O = L-glutamate + NH3
(1b) ATP + UTP + NH3 = ADP + phosphate + CTP

Reactions in KEGG
L-Glutamine + H2O <=> L-Glutamate + Ammonia (R00256)
ATP + UTP + L-Glutamine + H2O <=> ADP + Orthophosphate + CTP + L-Glutamate (R00573)
ATP + UTP + Ammonia <=> ADP + Orthophosphate + CTP (R00571)

Substrates
ATP; UTP; L-glutamine; H2O; NH3

Products
ADP; phosphate; CTP; L-glutamate; NH3

Pathways
Pyrimidine metabolism (map00240)
Metabolic pathways (map01100)

Comment
The enzyme contains three functionally distinct sites: an allosteric GTP-binding site, a glutaminase site where glutamine hydrolysis occurs (cf. EC 3.5.1.2, glutaminase), and the active site where CTP synthesis takes place. The reaction proceeds via phosphorylation of UTP by ATP to give an activated intermediate 4-phosphoryl UTP and ADP [4,5]. Ammonia then reacts with this intermediate generating CTP and a phosphate. The enzyme can also use ammonia from the surrounding solution [3,6].

Orthologs
CTP synthase (pyrG, CTPS, K01937): human CTPS1, CTPS2; budding yeast URA7, URA8; Arabidopsis AT1G30820, AT2G34890, emb2742, AT4G02120, AT4G20320; E. coli pyrG

History
EC 6.3.4.2 created 1961, modified 2013
